Reaction: CO2 + H(+) + salicylate = 2-hydroxyisophthalic acid
Mass and charge balanced.
Compounds:
- CO2 (MNXM13; chebi:16526), CO2, charge 0, SMILES O=C=O
- H(+) (MNXM1; mnx:PROTON), H, charge 1, SMILES [H+]
- salicylate (MNXM730078; chebi:30762), C7H5O3, charge -1, SMILES O=C([O-])C1=C(O)C=CC=C1
- 2-hydroxyisophthalic acid (MNXM6730; chebi:19643), C8H6O5, charge 0, SMILES O=C(O)C1=CC=CC(C(=O)O)=C1O

The same reaction in each source database:
- KEGG: 2-Hydroxyisophthalic acid <=> Salicylate + CO2
- ModelSEED: H+ + 2-Hydroxyisophthalic acid = CO2 + SALC

Names: R06925
EC numbers: 4.1.1.-
Source identifiers: KEGG R06925, ModelSEED rxn04734
MetaNetX MNXR110650
